# Ric-8A G(i) alpha-1 subunit complex
Organism: Rattus norvegicus
Source: CORUM 5.0

Subunits:
- Gnai1
- Ric8a